Curated chemical-gene interactions, Comparative Toxicogenomics Database
Organism: Mesocricetus auratus

Effects on cell and tissue processes:
- [Margarine results in increased positive regulation of cholesterol metabolic process] which results in increased abundance of the compound, in Liver (PMID 16631440)
- [Rapeseed Oil results in increased positive regulation of cholesterol metabolic process] which results in increased abundance of the compound, in Liver (PMID 16631440)

Compound: Cholesterol Esters (MeSH D002788)
